Possible Homo sapiens genes, matched automatically to the figure's text: PRKCB, PRKD3, PRKCH, PRKCE, PRKCA, PRKCI, PRKCD, RHOD, PRKCG, PRKCQ, PRKCZ

Caption: The coagulation proteases thrombin and activated factor X (FXa) enhance S1P synthesis and release from vascular smooth muscle cells (VSCMs). During vascular injury, local generation of thrombin and FXa enhances the synthesis and the release of S1P via activation of PAR-1 and PAR-2, respectively. This signaling pathway involves activation of the small GTPase Rho and PKC signaling leading to transcriptional upregulation of SphK-1. The resulting S1P activities regulate proliferation and migration of VSMCs.
Paper: Sphingosine-1-Phosphate and Its Receptors: A Mutual Link between Blood Coagulation and Inflammation. Shailaja Mahajan-Thakur, et al. Mediators Inflamm. 2015;2015:831059. PMC4641948, Figure 3
Pathway figure: Coagulation proteases thrombin and activated factor X (FXa) enhance S1P synthesis and release from vascular smooth muscle cells (VSCMs)
